ATP-binding cassette, subfamily B, vacuolar membrane transporter HMT1/ACLQ
KEGG ortholog K23329
Symbol: HMT1, ACLQ

## Functional classification
  KEGG Orthology (KO) > Brite Hierarchies > Protein families: signaling and cellular processes > Transporters
  Transporters > ABC transporters, eukaryotic type > ABCB (MDR/TAP) subfamily > ABCB6, 7 subgroups

## Genes in model organisms
  Schizosaccharomyces pombe (fission yeast): hmt1

## Cross-references
  COG: COG5265
  GO: 0044604
  TC: 3.A.1.210

## References
  Preveral S et al. A common highly conserved cadmium detoxification mechanism from bacteria to humans: heavy metal tolerance conferred by the ATP-binding cassette (ABC) transporter SpHMT1 requires glutathione but not metal-chelating phytochelatin peptides. J Biol Chem 284:4936-43 (2009) doi:10.1074/jbc.M808130200
  Chankhamjon P et al. Biosynthesis of the halogenated mycotoxin aspirochlorine in koji mold involves a cryptic amino acid conversion. Angew Chem Int Ed Engl 53:13409-13 (2014) doi:10.1002/anie.201407624
